Candidate Homo sapiens genes, from OCR of the figure and alias matching: DDIT3, ATF4, FGF21

Caption: Schematic model to show that FGF21, controlled by transcription factors XBP1s and ATF4, suppresses the eIF2α-ATF4-CHOP pathway to alleviate ER stress-induced NAFLD.
Paper: Linking Stress in the Endoplasmic Reticulum to Nonalcoholic Fatty Liver Disease and Other Metabolic Disorders♦. J Biol Chem. 2014 Oct 24;289(43):29766-29766. PMC4207990, F1
Pathway figure: Linking Stress in the Endoplasmic Reticulum to Nonalcoholic Fatty Liver Disease and Other Metabolic Disorders♦
